Microglial cell migration enabled by dock8, cdc42 and cdc42l Drer
GO-CAM causal activity model. Organism: Danio rerio.

Activities:
1. activity of dock8 [mutant phenotype: PMID 35977943]
   is causally upstream of or within microglial cell migration [mutant phenotype: PMID 35977943]
2. activity of cdc42 [genetic interaction: PMID 35977943]
   is causally upstream of or within microglial cell migration [genetic interaction: PMID 35977943]
3. activity of cdc42l [genetic interaction: PMID 35977943]
   is causally upstream of or within microglial cell migration [genetic interaction: PMID 35977943]
Other statements:
- cdc42
- cdc42l
- dock8
- microglial cell migration
- molecular_function

Gene products: cdc42, cdc42l, dock8